20 reactions in ModelSEED biochemistry, ordered through shared intermediates.

1. D-glucose-6-phosphate phosphate-lyase (2-deoxy-scyllo-inosose-forming) (rxn14008): D-glucose-6-phosphate => Phosphate + 2-Deoxyinosose. EC 4.2.3.-, 4.2.3.124
2. L-glutamine:2-deoxy-scyllo-inosose aminotransferase (rxn15844): L-Glutamine + 2-Deoxyinosose <=> 2-Oxoglutaramate + 2-Deoxy-scyllo-inosamine. EC 2.6.1.-, 2.6.1.100
3. 2-deoxy-scyllo-inosamine:NAD+ oxidoreductase (rxn15846): NAD + 2-Deoxy-scyllo-inosamine <=> NADH + H+ + 2-Deoxy-3-keto-scyllo-inosamine. EC 1.1.1.-, 1.1.1.329; dG'0 2.2 +/- 0.4 kcal/mol (eQuilibrator)
4. L-glutamine:3-amino-2,3-dideoxy-scyllo-inosose aminotransferase (rxn15845): L-Glutamine + 2-Deoxy-3-keto-scyllo-inosamine <=> 2-Oxoglutaramate + 2-Deoxystreptamine. EC 2.6.1.-, 2.6.1.101
5. UDP-N-acetyl-D-glucosamine:2-deoxystreptamine N-acetyl-D-glucosaminyltransferase (rxn15848): UDP-N-acetylglucosamine + 2-Deoxystreptamine <=> UDP + H+ + 2'-N-Acetylparomamine. EC 2.4.1.-, 2.4.1.283
6. 2'-N-acetylparomamine acetylhydrolase (rxn15849): H2O + 2'-N-Acetylparomamine => Acetate + H+ + Paromamine. EC 3.5.1.-, 3.5.1.112
7. paromamine:oxygen oxidoreductase (rxn15850): O2 + H+ + Paromamine => H2O2 + 6'-Dehydro-6'-oxoparomamine. EC 1.1.3.-, 1.1.3.43
8. glutamate--6'-oxoparomanine aminotransferase (rxn23419): 2-Oxoglutarate + Neamine <=> L-Glutamate + 6'-Dehydro-6'-oxoparomamine. EC 2.6.1.-, 2.6.1.93; dG'0 1.4 +/- 0.5 kcal/mol (eQuilibrator)
9. glutamate--2''-deamino-2''-hydroxyparomamine aminotransferase (rxn23406): 2-Oxoglutarate + 2'-deamino-2'-hydroxyneamine <=> L-Glutamate + 2'-deamino-2'-hydroxy-6'-oxoparomamine. EC 2.6.1.-, 2.6.1.94; dG'0 1.0 +/- 0.5 kcal/mol (eQuilibrator)
10. 2'-deamino-2'-hydroxyneamine kanosaminyltransferase (rxn23404): UDP-kanosamine + 2'-deamino-2'-hydroxyneamine <=> UDP + H+ + Kanamycin A. EC 2.4.1.-, 2.4.1.301; dG'0 -3.9 +/- 0.5 kcal/mol (eQuilibrator)
11. kanamycin A:NADP+ oxidoreductase (rxn40221): NADP + Kanamycin A <=> NADPH + H+ + 2'-Dehydrokanamycin A. EC 1.1.1.355; dG'0 2.2 +/- 0.4 kcal/mol (eQuilibrator)
12. neamine kanosaminyltransferase (rxn23420): Neamine + UDP-kanosamine <=> UDP + H+ + Bekanamycin. EC 2.4.1.-; dG'0 -4.3 +/- 0.5 kcal/mol (eQuilibrator)
13. 2'-deamino-2'-hydroxyneamine glucosyltransferase (rxn23421): UDP-glucose + 2'-deamino-2'-hydroxyneamine <=> UDP + H+ + kanamycin D. EC 2.4.1.-; dG'0 -1.4 +/- 0.6 kcal/mol (eQuilibrator)
14. neamine glucosyltransferase (rxn23422): UDP-glucose + Neamine <=> UDP + H+ + 3''-deamino-3''-hydroxykanamycin B. EC 2.4.1.-; dG'0 -1.4 +/- 0.6 kcal/mol (eQuilibrator)
15. 2-deoxy-scyllo-inosamine dehydrogenase (rxn23399): 2-Deoxy-scyllo-inosamine + NAD-P-OR-NOP <=> H+ + 2-Deoxy-3-keto-scyllo-inosamine + NADH-P-OR-NOP. EC 1.1.1.-, 1.1.1.329
16. 2-deoxy-scyllo-inosamine dehydrogenase (rxn37181): NADP + 2-Deoxy-scyllo-inosamine <=> NADPH + H+ + 2-Deoxy-3-keto-scyllo-inosamine. EC 1.1.1.-; dG'0 2.2 +/- 0.4 kcal/mol (eQuilibrator)
17. 2-deoxystreptamine glucosyltransferase (rxn23402): UDP-glucose + 2-Deoxystreptamine <=> UDP + H+ + 2'-deamino-2'-hydroxyparomamine. EC 2.4.1.-, 2.4.1.284; dG'0 -1.5 +/- 0.6 kcal/mol (eQuilibrator)
18. 2'-deamino-2'-hydroxyparomamine kanosaminyltransferase (rxn23403): UDP-kanosamine + 2'-deamino-2'-hydroxyparomamine <=> UDP + H+ + kanamycin X. EC 2.4.1.-, 2.4.1.301; dG'0 -3.5 +/- 0.5 kcal/mol (eQuilibrator)
19. paromamine kanosaminyltransferase (rxn23418): Paromamine + UDP-kanosamine <=> UDP + H+ + Kanamycin C. EC 2.4.1.-; dG'0 -3.9 +/- 0.5 kcal/mol (eQuilibrator)
20. 2'-deamino-2'-hydroxyparomamine 6'-oxidase (rxn23435): O2 + 2'-deamino-2'-hydroxyparomamine => H2O2 + 2'-deamino-2'-hydroxy-6'-oxoparomamine. EC 1.1.3.-

The MetaCyc pathway above is kanamycin biosynthesis.
Classes: Antibiotic Biosynthesis; Secondary Metabolite Biosynthesis
Contains: paromamine biosynthesis I